# Linoleoyl-CoA
KEGG compound C02050
Also called: (9Z,12Z)-Octadecadienoyl-CoA

[Properties]
  Formula: C39H66N7O17P3S
  Exact mass: 1029.3449
  Mol weight: 1029.97

[Reactions]
  Linoleoyl-CoA + 2 Ferrocytochrome b5 + Oxygen + 2 H+ <=> gamma-Linolenoyl-CoA + 2 Ferricytochrome b5 + 2 H2O (R03814, EC 1.14.19.3)
  Linoleoyl-CoA + H2O <=> CoA + Linoleate (R08177, EC 3.1.2.2)
  Linoleoyl-CoA + [Reduced NADPH---hemoprotein reductase] + Oxygen <=> 18-Hydroxylinoleoyl-CoA + [Oxidized NADPH---hemoprotein reductase] + H2O (R11000, EC 1.14.14.129, 1.14.13.204)
  Oleoyl-CoA + 2 Ferrocytochrome b5 + Oxygen + 2 H+ <=> Linoleoyl-CoA + 2 Ferricytochrome b5 + 2 H2O (R11043, EC 1.14.19.6)
  Linoleoyl-CoA + 2 Ferrocytochrome b5 + Oxygen + 2 H+ <=> (9Z,12Z,15Z)-Octadecatrienoyl-CoA + 2 Ferricytochrome b5 + 2 H2O (R12205, EC 1.14.19.-)

[Pathways]
  Biosynthesis of unsaturated fatty acids (map01040)
  Metabolic pathways (map01100)
  Fatty acid metabolism (map01212)

[Classification]
  Lipids > FA  Fatty acyls > FA07 Fatty esters > FA0705 Fatty acyl CoAs

[Cross-references]
  PubChem: 5139
  ChEBI: 15530
  LIPIDMAPS: LMFA07050343
  J-GLOBAL: J2.735.439D
